L-lysine degradation via saccharopine pathway in Staphylococcus epidermidis (strain ATCC 12228 / FDA PCI 1200)

Class: Amino-acid degradation

Sub-pathway: glutaryl-CoA from L-lysine
Step 6 of 6: Dihydrolipoyllysine-residue succinyltransferase component of 2-oxoglutarate dehydrogenase complex, gene odhB (SE_1096), UniProt Q8CSL9, EC 2.3.1.61
  N(6)-[(R)-dihydrolipoyl]-L-lysyl-[protein] + succinyl-CoA = N(6)-[(R)-S(8)-succinyldihydrolipoyl]-L-lysyl-[protein] + CoA [RHEA:15213]
  Cofactors: (R)-lipoate
  Function: E2 component of the 2-oxoglutarate dehydrogenase (OGDH) complex which catalyzes the second step in the conversion of 2-oxoglutarate to succinyl-CoA and CO(2).
